Curated chemical-gene interactions, Comparative Toxicogenomics Database
Organism: Mus musculus

Interactions in context:
- the compound inhibits the reaction [SLC22A19 protein results in increased uptake of ochratoxin A] (PMID 15068970)
- the compound inhibits the reaction [SLC22A20 protein results in increased uptake of estrone sulfate] (PMID 16478971)

Compound: Salicylates (MeSH D012459)
